Pexophagy

Organism: Homo sapiens
Source: Reactome R-HSA-9664873; GO: pexophagy (GO:0000425)

Parent pathway: Selective autophagy

Peroxisomes are cytosolic organelles involved in the catabolism of branched and long-chain fatty acids and in the reduction of reactive oxygen species (ROS). Peroxisomes homeostasis is critical to maintain ROS levels. Consequently, it is important to eliminate dysfunctional peroxisomes. The degradation of peroxisomes by autophagy is known as pexophagy (Katarzyna ZR et al. 2016). Pexophagy can be triggered by a shift in nutrient conditions.
PMID: 27068951

Steps in order:

1. ATM binds PEX5
The first step in pexophagy is the initiation by a signal that triggers downstream events to eventually degrade the peroxisome. Ataxia-telangiectasia mutated protein (ATM) is a serine/threonine protein kinase that is involve in DNA damage response. ATM is known to be involved in pexophagy (Katarzyna ZR et al. 2016). ATM binds with Peroxisomal targeting signal 1 receptor (PEX5) with the help of a SRL binding sequence in ATM (Zhang J et al. 2015).
ATM + PEX5 → ATM:PEX5
Location: cytosol
Where:
  ATM:PEX5 = complex of ATM, PEX5
PMID: 26344566, 27068951
Leads to: step 2

2. ATM:PEX5 translocates from cytosol to peroxisomal membrane
After the binding of Peroxisomal targeting signal 1 receptor (PEX5) and Ataxia telangiectasia mutated protein (ATM), PEX5 recruits the complex to the peroxisomal membrane for the next steps of the degradation process (Zhang J et al. 2015).
ATM:PEX5 [cytosol] → ATM:PEX5 [peroxisomal membrane]
PMID: 26344566
Leads to: step 3

3. ATM:PEX5 binds ATM
After Peroxisomal targeting signal 1 receptor (PEX5) recruits Ataxia telangiectasia mutated protein (ATM) to the peroxisomal membrane, ATM is activated by the reactive oxygen species (ROS). ROS can oxidize and activate ATM by forming a disulphide cross-linked dimer at the Csy2991 residue (Guo Z et al. 2010).
ATM [peroxisomal matrix] + ATM:PEX5 [peroxisomal membrane] → ATM dimer:PEX5 [peroxisomal membrane]
Activators (+): ROS [cytosol]
Where:
  ATM dimer:PEX5 = complex of ATM, ATM:PEX5
  ROS = reactive oxygen species
PMID: 20966255
Leads to: step 4

4. ATM dimer:PEX5 phosphorylates PEX5
When serine/threonine kinase Ataxia telangiectasia mutated protein (ATM) is activated it can phosphorylate Peroxisomal targeting signal 1 receptor protein (PEX5) at Ser141 (Zhang J et al. 2015).
ATM dimer:PEX5 → ATM dimer:p-PEX5
Location: peroxisomal membrane
Where:
  ATM dimer:p-PEX5 = complex of ATM, ATM:p-PEX5
  ATM:p-PEX5 = complex of ATM, p-PEX5
  p-PEX5: with O-phospho-L-serine at 141
PMID: 26344566
Leads to: step 5

5. ATM dimer:p-PEX5 ubiquitinates to form ATM dimer:Ub-p-PEX5
Phosphorylation of Peroxisomal targeting signal 1 receptor protein (PEX5) at Ser141 promotes the ubiquitination of PEX5. The RING peroxins complex composed of: Peroxisome biogenesis factor 2 (PEX2), Peroxisome biogenesis factor 10 (PEX10), and Peroxisome assembly protein 12 (PEX12) form part of a peroxisome localized E3 ligase that ubiquitinates PEX5 at Lys209 (Zhang J et al. 2015). This mono ubiquitination of PEX5 helps to recruit the autophagy machinery to the peroxisome.
ubiquitin [cytosol] + ATM dimer:p-PEX5 [peroxisomal membrane] → ATM dimer:Ub-p-PEX5 [peroxisomal membrane]
Where:
  ubiquitin = any of RPS27A(1-76), UBA52(1-76), UBB(1-76), UBB(77-152), UBB(153-228), UBC(1-76), UBC(77-152), UBC(153-228), UBC(229-304), UBC(305-380), UBC(381-456), UBC(457-532), UBC(533-608), UBC(609-684)
  ATM dimer:Ub-p-PEX5 = complex of ATM, ATM:Ub-p-PEX5
  ATM:Ub-p-PEX5 = complex of ATM, Ub-p-PEX5
  Ub-p-PEX5: with O-phospho-L-serine at 141, ubiquitinylated lysine at 209
PMID: 26344566
Leads to: step 8, step 6

6. USP30 binds ATM dimer:Ub-p-PEX5
As a deubiquitinase, Ubiquitin carboxyl-terminal hydrolase 30 (USP30) can reverse the action of E3 ligase on peroxisomal membrane proteins. Studies show that USP30 can localise in the peroxisomal membrane and interact with ubiquitinated PEX5 (Riccio V et al. 2019, Marcassa E et al. 2019).
USP30 + ATM dimer:Ub-p-PEX5 → ATM dimer:Ub-p-PEX5:USP30
Location: peroxisomal membrane
Where:
  ATM dimer:Ub-p-PEX5:USP30 = complex of USP30, ATM dimer:Ub-p-PEX5
PMID: 30700497, 31356149, 31131315
Leads to: step 7

7. USP30 deubiquitinates ATM dimer:Ub-p-PEX5
The deubiquitinase, Ubiquitin carboxyl-terminal hydrolase 30 (USP30) counters the action of E3 ligase on peroxisomal membrane proteins. USP30 can remove ubiquitin moieties from PEX5 thereby preventing pexophagy (Riccio V et al. 2019, Marcassa E et al. 2019)
H2O [cytosol] + ATM dimer:Ub-p-PEX5:USP30 [peroxisomal membrane] → ubiquitin [cytosol] + ATM dimer:p-PEX5 [peroxisomal membrane]
Catalysed by: ATM dimer:Ub-p-PEX5:USP30 [peroxisomal membrane], deubiquitinase activity (active unit: USP30)
PMID: 30700497, 31356149, 31131315
Leads to: step 5

8. SQSTM1 binds ATM dimer:Ub-p-PEX5
Sequestosome 1 (SQSTM1) is an autophagy adaptor that serves to bridge ubiquitinated cargo and the autophagosome. It binds ubiquitinated cargo via its UBA domain. SQSTM1 in the cytosol recognizes and binds with ubiquitinated Peroxisomal targeting signal 1 receptor (PEX5) in the peroxisomal membrane (Zhang et al. 2015).
SQSTM1 [cytosol] + ATM dimer:Ub-p-PEX5 [peroxisomal membrane] → ATM dimer:Ub-p-PEX5:SQSTM1 [peroxisomal membrane]
Where:
  ATM dimer:Ub-p-PEX5:SQSTM1 = complex of SQSTM1, ATM dimer:Ub-p-PEX5
PMID: 26344566
Leads to: step 11, step 9

9. MAP1LC3B binds ATM dimer:Ub-p-PEX5:SQSTM1
Sequestosome 1 (SQSTM1) is an autophagic receptor that recruits ubiquitinated cargo to the autophagosome. SQSTM1 contains a ubiquitin associated (UBA) domain that binds to monoubiquitinated Peroxisomal targeting signal 1 receptor (PEX5) in the peroxisome and an LC3 interacting region (LIR) that binds to Microtubule associated proteins 1A/1B light chain 3B (MAP1LC3B)/LC3 associated with the nascent autophagosome (Pankiv S et al. 2007). Subsequently, the peroxisome is degraded by the autophagy machinery.
ATM dimer:Ub-p-PEX5:SQSTM1 [peroxisomal membrane] + MAP1LC3B [cytosol] → ATM dimer:Ub-p-PEX5:SQSTM1:MAP1LC3B [peroxisomal membrane]
Where:
  ATM dimer:Ub-p-PEX5:SQSTM1:MAP1LC3B = complex of ATM dimer:Ub-p-PEX5:SQSTM1, MAP1LC3B
PMID: 17580304

10. NBR1 translocates from cytosol to perixosomal membrane
Pexophagy is known to be regulated by molecular oxygen stress as a means of adaptive response. Low oxygen tension stabilizes Endothelial PAS domain containing protein 1 (EPAS1), which positively regulates the translocation of Next to BRCA1 gene 1 protein (NBR1) from the cytosol to the peroxisomal membrane. NBR1 binds peroxisomes through its JUBA domain (Walter KM et al. 2014).
NBR1 [cytosol] → NBR1 [peroxisomal membrane]
Activators (+): EPAS1 [cytosol]
PMID: 25440060
Leads to: step 11, step 13

11. NBR1 binds ATM:Ub-p-PEX5:SQSTM1
As autophagy receptors, Next to BRCA1 gene 1 protein (NBR1) and Sequestosome 1 (SQSTM1) can cooperate to achieve pexophagy. SQSTM1 supports NBR1 to bind ubiquitinated peroxisomes through its UBA domain and enhances the efficiency of the degradation process (Kirkin V et al. 2009).
ATM dimer:Ub-p-PEX5:SQSTM1 + NBR1 → ATM dimer:Ub-p-PEX5:SQSTM1:NBR1
Location: peroxisomal membrane
Where:
  ATM dimer:Ub-p-PEX5:SQSTM1:NBR1 = complex of ATM dimer:Ub-p-PEX5:SQSTM1, NBR1
PMID: 19398892
Leads to: step 12

12. MAP1LC3B binds ATM dimer:Ub-p-PEX5:SQSTM1:NBR1
Autophagic receptors, Next to BRCA1 gene 1 protein (NBR1) and Sequestosome 1 (SQSTM1) cooperate to bind and recruit ubiquitinated peroxisomes to the autophagy machinery. NBR1 and SQSTM1 have similar protein domain architecture and bind to Microtubule associated proteins 1A/1B light chain 3B (MAP1LC3B)/LC3 via an LC3 interacting region (LIR) (Kirkin V et al. 2009). Subsequently, peroxisomes are engulfed within the autophagosome and degraded.
MAP1LC3B [cytosol] + ATM dimer:Ub-p-PEX5:SQSTM1:NBR1 [peroxisomal membrane] → ATM dimer:Ub-p-PEX5:SQSTM1:NBR1:MAP1LC3B [peroxisomal membrane]
Where:
  ATM dimer:Ub-p-PEX5:SQSTM1:NBR1:MAP1LC3B = complex of MAP1LC3B, ATM dimer:Ub-p-PEX5:SQSTM1:NBR1
PMID: 19398892

13. NBR1 binds MAP1LC3B
Once recruited to the peroxisomal membrane, Next to BRCA1 gene 1 protein (NBR1) can bind with Microtubule associated proteins 1A/1B light chain 3B (MAP1LC3B)/LC3 with the help of its LC3 interacting region (LIR) domain (Kirkin V et al. 2009). This targets the peroxisomes to the autophagosomes and the degradation process starts.
MAP1LC3B [cytosol] + NBR1 [peroxisomal membrane] → NBR1:MAP1LC3B [peroxisomal membrane]
Where:
  NBR1:MAP1LC3B = complex of MAP1LC3B, NBR1
PMID: 19250911

Participating genes (11): ATM, EPAS1, MAP1LC3B, NBR1, PEX5, RPS27A, SQSTM1, UBA52, UBB, UBC, USP30